Acvr2b: innate immunity interactions
Curated in InnateDB. Organism: Mus musculus.

BMP3 interacts with Acvr2b (physical association). surface plasmon resonance, PMID 17924656